MIBiG BGC0000016: amphotericin B

Organism: Streptomyces nodosus (NCBI taxon 40318)
Biosynthetic class: other
Locus: AY636001.1
Annotation: completeness partial, quality questionable.

Compounds
- amphotericin B: C47H73NO17, 923.4878 Da; SMILES C[C@H]1/C=C/C=C/C=C/C=C/C=C/C=C/C=C/[C@@H](C[C@H]2[C@@H]([C@H](C[C@](O2)(C[C@H](C[C@H]([C@@H](CC[C@H](C[C@H](CC(=O)O[C@H]([C@@H]([C@@H]1O)C)C)O)O)O)O)O)O)O)C(=O)O)OC3C(C(C(C(O3)C)O)N)O; bioactivity: antifungal; database ids pubchem:5386092

This is the sequence of the 5811 base-pair region on the right flank of the amphotericin polyketide synthase genes, adjacent to the amphC gene. It contains genes for a discrete thioesterase (amphE), a non-functional homologue of a transcriptional activator (amphRVI), and an amino acid permease (ORF10).

Genes, in cluster order
- AmphE (AAV48834.1; 287 aa, + strand): Discrete thioesterase. predicted role: biosynthetic, additional; domain order Thioesterase
- AmphRVI (AAV48835.1; 889 aa, + strand): Similar to regulatory protein. role: regulation
- ORF10 (AAV48836.1; 497 aa, - strand): Amino acid permease. predicted role: biosynthetic, additional

References: PMID 15563836